dec-9-enoyl-[ACP] (cpd43093) in ModelSEED biochemistry

Formed in:
- O2 + 2 H+ + Decanoyl-ACP + 2 reduced [2Fe-2S]-[ferredoxin] <=> 2 H2O + 2 oxidized [2Fe-2S]-[ferredoxin] + dec-9-enoyl-[ACP] (rxn55955)
Consumed in:
- O2 + 2 H+ + 2 reduced [2Fe-2S]-[ferredoxin] + dec-9-enoyl-[ACP] <=> 2 H2O + 2 oxidized [2Fe-2S]-[ferredoxin] + dec-9-ynoyl-[ACP] (rxn55956)